apratoxin intermediate-[PCPI domain within AprJ NRPS] (cpd48615) in ModelSEED biochemistry

formula C43H69N5O13PR2S2, charge 1; SMILES *[NH2+][C@@H](COP(=O)(O)OCC(C)(C)[C@@H](O)C(=O)NCCC(=O)NCCSC(=O)[C@H](Cc1ccc(OC)cc1)NC(=O)/C(C)=C/C1CSC([C@@H](C)[C@@H](O)C[C@H](C)C[C@H](O)C(C)(C)C)=N1)C(*)=O

MetaCyc Apratoxin-Intermediate-PCP1-AprJ

Formed in:
- S-Adenosyl-L-methionine + apratoxin intermediate-[AprI PKS] + tyrosyl-[PCPI domain within AprJ NRPS] <=> S-Adenosyl-homocysteine + H+ + a holo ACP domain within [AprI PKS] + apratoxin intermediate-[PCPI domain within AprJ NRPS] (rxn58087)
Consumed in:
- S-Adenosyl-L-methionine + L-alanyl-[PCPII domain within AprJ NRPS] + apratoxin intermediate-[PCPI domain within AprJ NRPS] <=> S-Adenosyl-homocysteine + 2 H+ + a holo-PCPI domain within [AprJ NRPS] + apratoxin intermediate-[PCPII domain within AprJ NRPS] (rxn57750)